17beta-estradiol (Homo sapiens): relations recorded in Comparative Toxicogenomics Database

17beta-estradiol is produced from androgen; estrone [PMID 8099587, 12732193, 12943747, 19027824].